Ultra-long-chain omega-hydroxy fatty acid
KEGG compound C22353

## Reactions
* Ultra-long-chain fatty acid + [Reduced NADPH---hemoprotein reductase] + Oxygen <=> Ultra-long-chain omega-hydroxy fatty acid + [Oxidized NADPH---hemoprotein reductase] + H2O (R12714, EC 1.14.14.177)

## Pathways
* Cornified envelope formation (map04382)
